3-(1,1-dimethyl-heptyl)-1-9-dihydroxy-benzo(c)chromen-6-one
Rattus norvegicus, Comparative Toxicogenomics Database, MeSH C500323

Interactions in context:
- [3-(1,1-dimethyl-heptyl)-1-9-dihydroxy-benzo(c)chromen-6-one binds to and results in increased activity of CNR2 protein] which results in decreased susceptibility to Paclitaxel (PMID 18664590)
- SR 144528 inhibits the reaction [[3-(1,1-dimethyl-heptyl)-1-9-dihydroxy-benzo(c)chromen-6-one binds to and results in increased activity of CNR2 protein] which results in decreased susceptibility to Paclitaxel] (PMID 18664590)
